Glutathione metabolism (KEGG pathway; reactions matched in BKMS-react)

1. L-ornithine = putrescine + CO2
   enzyme: ornithine decarboxylase (EC 4.1.1.17) [Homo sapiens ODC1; Mus musculus Odc1; Saccharomyces cerevisiae S288C SPE1; Escherichia coli K-12 speC, speF]; lysine decarboxylase (EC 4.1.1.18) [Escherichia coli K-12 ldcC, cadA]; arginine decarboxylase (EC 4.1.1.19) [Escherichia coli K-12 adiA, speA; Arabidopsis thaliana ADC1, ADC2; Bacillus subtilis subsp. subtilis str. 168 speA]; diaminobutyrate decarboxylase (EC 4.1.1.86); lysine/ornithine carboxy-lyase (EC 4.1.1.B12)
   note: natural substrates
   ids: KEGG R00670; MetaCyc ORNDECARBOX-RXN; SABIO-RK 1050; BRENDA BR277
2. 6-phospho-D-gluconate + NADP+ = 6-phospho-2-dehydro-D-gluconate + NADPH + H+
   enzyme: phosphogluconate 2-dehydrogenase (EC 1.1.1.43)
   note: NAD+ (see R02032); natural substrates
   ids: KEGG R02034; MetaCyc 1.1.1.43-RXN; SABIO-RK 490; BRENDA BR29306
3. 6-phospho-D-gluconate + NADP+ = D-ribulose 5-phosphate + CO2 + NADPH + H+
   enzyme: phosphogluconate dehydrogenase [NAD(P)+-dependent, decarboxylating] (EC 1.1.1.351); phosphogluconate dehydrogenase (NADP+-dependent, decarboxylating) (EC 1.1.1.44) [Homo sapiens PGD; Mus musculus Pgd; Saccharomyces cerevisiae S288C GND1, GND2; Escherichia coli K-12 gnd; Arabidopsis thaliana PGD1, PGD2, PGD3; Bacillus subtilis subsp. subtilis str. 168 gndA]
   note: NAD+ (see R10221); natural substrates
   ids: KEGG R01528; MetaCyc 6PGLUCONDEHYDROG-RXN,RXN-9952; SABIO-RK 108; BRENDA BR29307
4. 2 gamma-glutamylcysteine + NADP+ = bis-gamma-glutamylcystine + NADPH + H+
   enzyme: bis-gamma-glutamylcystine reductase (EC 1.8.1.13)
   note: natural substrates
   ids: KEGG R02742; MetaCyc 1.6.4.9-RXN; BRENDA BR36930
5. 2 glutathione + cystine = glutathione disulfide + 2 cysteine
   enzyme: cystine reductase (EC 1.8.1.6); glutathione-cystine transhydrogenase (EC 1.8.4.4); adenylyl-sulfate reductase (glutathione) (EC 1.8.4.9) [Arabidopsis thaliana APR1, APR2, APR3]
   note: natural substrates
   ids: KEGG R01109,R01113; MetaCyc 1.8.4.4-RXN; BRENDA BR37026
6. 2-amino-6-acetyl-3,7,8,9-tetrahydro-3H-pyrimido[4,5-b][1,4]diazepin-4-one + glutathione disulfide + H2O = 6-pyruvoyltetrahydropterin + 2 glutathione
   enzyme: pyrimidodiazepine synthase (EC 1.5.4.1)
   note: natural substrates
   ids: KEGG R03984; MetaCyc 1.5.4.1-RXN; BRENDA BR40353
7. acetyl-CoA + an L-cysteine-S-conjugate = CoA + an N-acetyl-L-cysteine-S-conjugate
   enzyme: cysteine-S-conjugate N-acetyltransferase (EC 2.3.1.80) [Homo sapiens NAT8; Mus musculus Nat8; Bacillus subtilis subsp. subtilis str. 168 snaA]
   note: natural substrates
   ids: KEGG R04950; MetaCyc 2.3.1.80-RXN; SABIO-RK 3950; BRENDA BR44083
8. alpha-(gamma-L-glutamyl)-L-amino acid = alpha-L-amino acid + 5-oxo-L-proline
   enzyme: gamma-glutamylcyclotransferase (EC 4.3.2.9) [Homo sapiens GGCT; Mus musculus Ggct; Arabidopsis thaliana GGCT2]
   note: general reaction (see R02743); natural substrates, generic
   ids: KEGG R03749; MetaCyc GAMMA-GLUTAMYLCYCLOTRANSFERASE-RXN; BRENDA BR44112,BS321692
9. S-adenosyl 3-(methylsulfanyl)propylamine + spermidine = S-methyl-5'-thioadenosine + spermine
   enzyme: N1-aminopropylagmatine synthase (EC 2.5.1.104); spermidine synthase (EC 2.5.1.16) [Homo sapiens SRM; Mus musculus Srm; Saccharomyces cerevisiae S288C SPE3; Escherichia coli K-12 speE; Arabidopsis thaliana SPDSYN1, SPDSYN2; Bacillus subtilis subsp. subtilis str. 168 speE]; spermine synthase (EC 2.5.1.22) [Homo sapiens SMS; Mus musculus Sms; Saccharomyces cerevisiae S288C SPE4; Escherichia coli K-12 speE; Arabidopsis thaliana SPMS]; sym-norspermidine synthase (EC 2.5.1.23); thermospermine synthase (EC 2.5.1.79) [Escherichia coli K-12 speE; Arabidopsis thaliana ACL5]
   note: natural substrates
   ids: KEGG R02869; MetaCyc SPERMINE-SYNTHASE-RXN; SABIO-RK 2733; BRENDA BR44280
10. S-adenosyl 3-(methylsulfanyl)propylamine + putrescine = S-methyl-5'-thioadenosine + spermidine
   enzyme: N1-aminopropylagmatine synthase (EC 2.5.1.104); spermidine synthase (EC 2.5.1.16) [Homo sapiens SRM; Mus musculus Srm; Saccharomyces cerevisiae S288C SPE3; Escherichia coli K-12 speE; Arabidopsis thaliana SPDSYN1, SPDSYN2; Bacillus subtilis subsp. subtilis str. 168 speE]; sym-norspermidine synthase (EC 2.5.1.23)
   note: natural substrates
   ids: KEGG R01920; MetaCyc SPERMIDINESYN-RXN; SABIO-RK 1974; BRENDA BR47664
11. thiosulfate + 2 glutathione = sulfite + glutathione disulfide + sulfide
   enzyme: thiosulfate-thiol sulfurtransferase (EC 2.8.1.3) [Homo sapiens TSTD1]
   note: intermediate (glutathione hydrodisulfide [CPD:C17267]); natural substrates
   ids: KEGG R01875; MetaCyc THIOSULFATE--THIOL-SULFURTRANSFERASE-RXN; BRENDA BR48101
12. a glutathione-S-conjugate + H2O = an (L-cysteinylglycine)-S-conjugate + L-glutamate
   enzyme: gamma-glutamyltransferase (EC 2.3.2.2) [Homo sapiens GGT1, GGT3P, GGT5, GGT6, GGT7; Mus musculus Ggt1, Ggt5, Ggt6, Ggt7; Saccharomyces cerevisiae S288C ECM38; Escherichia coli K-12 ggt; Arabidopsis thaliana GGT1, GGT2, GGT3; Bacillus subtilis subsp. subtilis str. 168 ggt, ywrD]; glutathione gamma-glutamate hydrolase (EC 3.4.19.13) [Homo sapiens GGT1, GGT3P, GGT5, GGT6, GGT7; Mus musculus Ggt1, Ggt5, Ggt6, Ggt7; Saccharomyces cerevisiae S288C ECM38; Escherichia coli K-12 ggt; Arabidopsis thaliana GGT1, GGT2, GGT3; Bacillus subtilis subsp. subtilis str. 168 ggt, ywrD]
   note: natural substrates
   ids: KEGG R03916; MetaCyc RXN-6641; BRENDA BR52698
13. S-adenosyl-3-methylthio-1-propylamine + 1,5-diaminopentane = 5'-methylthioadenosine + N-(3-aminopropyl)-1,5-diaminopentane
   enzyme:  (EC 2.5.1); N1-aminopropylagmatine synthase (EC 2.5.1.104); spermidine synthase (EC 2.5.1.16) [Homo sapiens SRM; Mus musculus Srm; Saccharomyces cerevisiae S288C SPE3; Escherichia coli K-12 speE; Arabidopsis thaliana SPDSYN1, SPDSYN2; Bacillus subtilis subsp. subtilis str. 168 speE]
   note: natural substrates
   ids: KEGG R08359; MetaCyc RXN0-5217; SABIO-RK 14104; BRENDA BS356253
14. cysteinylglycine + H2O = cysteine + glycine
   enzyme: leucyl aminopeptidase (EC 3.4.11.1) [Homo sapiens LAP3; Mus musculus Lap3; Escherichia coli K-12 pepA; Arabidopsis thaliana LAP1, LAP2, LAP3; Bacillus subtilis subsp. subtilis str. 168 pepA]; bacterial leucyl aminopeptidase (EC 3.4.11.10) [Escherichia coli K-12 pepA; Bacillus subtilis subsp. subtilis str. 168 pepA, ywaD]; membrane alanyl aminopeptidase (EC 3.4.11.2) [Homo sapiens ANPEP; Mus musculus Anpep; Escherichia coli K-12 pepN; Arabidopsis thaliana APM1]; PepB aminopeptidase (EC 3.4.11.23) [Escherichia coli K-12 pepB]; aminopeptidase B (EC 3.4.11.6) [Homo sapiens RNPEP; Mus musculus Rnpep; Bacillus subtilis subsp. subtilis str. 168 ywaD];  (EC 3.4.13); cytosol nonspecific dipeptidase (EC 3.4.13.18) [Homo sapiens CNDP2; Mus musculus Cndp2; Escherichia coli K-12 pepD]; cysteinylglycine-S-conjugate dipeptidase (EC 3.4.13.23) [Homo sapiens LAP3; Mus musculus Lap3]
   note: Cys-Gly dipeptidase; natural substrates
   ids: KEGG R00899; MetaCyc RXN-6622; SABIO-RK 1221; BRENDA BS364761
15. isocitrate + NADP+ = 2-oxoglutarate + CO2 + NADPH + H+
   enzyme: isocitrate dehydrogenase (NAD+) (EC 1.1.1.41) [Homo sapiens IDH3A; Mus musculus Idh3a; Saccharomyces cerevisiae S288C IDH1, IDH2; Arabidopsis thaliana IDH5, IDH6]; isocitrate dehydrogenase (NADP+) (EC 1.1.1.42) [Homo sapiens IDH1, IDH2; Mus musculus Idh1, Idh2; Saccharomyces cerevisiae S288C IDP2, IDP3, IDP1; Escherichia coli K-12 icd; Arabidopsis thaliana CICDH, At5g14590, ICDH; Bacillus subtilis subsp. subtilis str. 168 icd]; homoisocitrate dehydrogenase (EC 1.1.1.87) [Saccharomyces cerevisiae S288C LYS12]
   note: two-step reaction (see R01899+R00268); natural substrates
   ids: KEGG R00267; SABIO-RK 269; BRENDA BR29305
16. [xanthine dehydrogenase] + glutathione disulfide = [xanthine oxidase] + 2 glutathione
   enzyme: enzyme-thiol transhydrogenase (glutathione-disulfide) (EC 1.8.4.7)
   note: natural substrates, protein
   ids: KEGG R04039; BRENDA BR37007
17. 2 glutathione + protein-disulfide = glutathione-disulfide + protein-dithiol
   enzyme: protein-disulfide reductase (glutathione) (EC 1.8.4.2) [Homo sapiens DNAJC10, TXNDC12; Mus musculus Dnajc10, Txndc12]
   note: natural substrates
   ids: KEGG R03915; BRENDA BR37013
18. 2 glutathione + homocystine = glutathione disulfide + 2 homocysteine
   enzyme: glutathione-homocystine transhydrogenase (EC 1.8.4.1)
   note: natural substrates
   ids: KEGG R01110,R01292; MetaCyc 1.8.4.1-RXN; BRENDA BR37027
19. RX + glutathione = HX + R-S-glutathione
   enzyme: glutathione transferase (EC 2.5.1.18) [Homo sapiens GSTT2, GSTA1, GSTA2, GSTA3, GSTA4, GSTA5, GSTK1, GSTM1, GSTM2, GSTM3, GSTM4, GSTM5; Mus musculus Gsta1, Gsta2, Gsta3, Gsta4, Gstk1, Gstm1, Gstm2, Gstm3, Gstm4, Gstm5, Gstm6, Gstm7; Saccharomyces cerevisiae S288C GRX1, GRX2, GTT1, GTT2, GTO1, ECM4, GTO3; Escherichia coli K-12 gstA, gstB, yfcF; Arabidopsis thaliana DHAR1, DHAR2, DHAR3, DHAR4, P42769, GSTF2, GSTF3, GSTF4, GSTF5, GSTF6, GSTF7, GSTF8]; tRNA dimethylallyltransferase (EC 2.5.1.75) [Homo sapiens TRIT1; Mus musculus Trit1; Saccharomyces cerevisiae S288C MOD5; Escherichia coli K-12 miaA; Arabidopsis thaliana IPT2, IPT9; Bacillus subtilis subsp. subtilis str. 168 miaA]
   note: natural substrates
   ids: KEGG R03522; SABIO-RK 3310; BRENDA BR47501
20. R-S-Cysteinylglycine + H2O <=> S-Substituted L-cysteine + Glycine
   enzyme: leucyl aminopeptidase (EC 3.4.11.1) [Homo sapiens LAP3; Mus musculus Lap3; Escherichia coli K-12 pepA; Arabidopsis thaliana LAP1, LAP2, LAP3; Bacillus subtilis subsp. subtilis str. 168 pepA]; membrane alanyl aminopeptidase (EC 3.4.11.2) [Homo sapiens ANPEP; Mus musculus Anpep; Escherichia coli K-12 pepN; Arabidopsis thaliana APM1]; PepB aminopeptidase (EC 3.4.11.23) [Escherichia coli K-12 pepB];  (EC 3.4.13); cysteinylglycine-S-conjugate dipeptidase (EC 3.4.13.23) [Homo sapiens LAP3; Mus musculus Lap3]
   note: natural substrates
   ids: KEGG R04951; BRENDA BR52945
21. Ascorbate + Hydrogen peroxide <=> Dehydroascorbate + 2 H2O
   enzyme: L-ascorbate peroxidase (EC 1.11.1.11) [Arabidopsis thaliana APX1, APX2, APX3, APX5, APX6, APXS, APXT]; cytochrome-c peroxidase (EC 1.11.1.5) [Saccharomyces cerevisiae S288C CCP1]; peroxidase (EC 1.11.1.7) [Homo sapiens EPX, LPO; Mus musculus Epx, Lpo; Arabidopsis thaliana PER10, PER11, PER12, PER13, PER14, PER15, PER16, PER17, PER18, PER19, PER1, PER20]
   note: natural substrates
   ids: KEGG R00644; SABIO-RK 1027,1029; BRENDA BS260337
22. glutathione + lipid hydroperoxide = glutathione disulfide + lipid + H2O
   enzyme: phospholipid-hydroperoxide glutathione peroxidase (EC 1.11.1.12) [Homo sapiens GPX1, GPX2, GPX4, GSTA1, GSTA2; Mus musculus Gpx1, Gpx2, Gpx4, Gsta1, Gsta2; Arabidopsis thaliana GPX1, GPX6]
   note: unclear reaction; natural substrates
   ids: KEGG R03167; BRENDA BS260442,BS402670
23. 5-L-glutamyl-L-cysteine = 5-oxoproline + L-cysteine
   enzyme: gamma-glutamylcyclotransferase (EC 4.3.2.9) [Homo sapiens GGCT; Mus musculus Ggct; Arabidopsis thaliana GGCT2]
   note: natural substrates
   ids: KEGG R02743; BRENDA BS321706
24. beta-D-glucose 6-phosphate + NADP+ = D-glucono-1,5-lactone 6-phosphate + NADPH
   enzyme: glucose-6-phosphate dehydrogenase [NAD(P)+] (EC 1.1.1.363) [Homo sapiens H6PD; Mus musculus H6pd]; glucose 1-dehydrogenase [NAD(P)+] (EC 1.1.1.47) [Homo sapiens H6PD; Mus musculus H6pd; Escherichia coli K-12 ygfF; Bacillus subtilis subsp. subtilis str. 168 ycdF, gdh]; glucose-6-phosphate dehydrogenase (NADP+) (EC 1.1.1.49) [Homo sapiens G6PD; Mus musculus G6pdx, G6pd2; Saccharomyces cerevisiae S288C ZWF1; Escherichia coli K-12 zwf; Arabidopsis thaliana G6PD1, G6PD2, G6PD3, G6PD5, G6PD6; Bacillus subtilis subsp. subtilis str. 168 zwf]
   note: irreversible; natural substrates
   ids: KEGG R02736; SABIO-RK 18; BRENDA BS355829,BS355830
25. Glutathione + L-Amino acid <=> Cys-Gly + (5-L-Glutamyl)-L-amino acid
   enzyme: gamma-glutamyltransferase (EC 2.3.2.2) [Homo sapiens GGT1, GGT3P, GGT5, GGT6, GGT7; Mus musculus Ggt1, Ggt5, Ggt6, Ggt7; Saccharomyces cerevisiae S288C ECM38; Escherichia coli K-12 ggt; Arabidopsis thaliana GGT1, GGT2, GGT3; Bacillus subtilis subsp. subtilis str. 168 ggt, ywrD]
   note: natural substrates, generic
   ids: KEGG R01262
26. Insulin + 2 Glutathione <=> Reduced insulin + Glutathione disulfide
   enzyme: protein-disulfide reductase (glutathione) (EC 1.8.4.2) [Homo sapiens DNAJC10, TXNDC12; Mus musculus Dnajc10, Txndc12]
   note: natural substrates, protein
   ids: KEGG R02824
27. ATP + Glutathione + Aminopropylcadaverine <=> ADP + Orthophosphate + Glutathionylaminopropylcadaverine
   enzyme: trypanothione synthase (EC 6.3.1.9)
   note: natural substrates
   ids: KEGG R08354
28. Tryparedoxin + ROOH <=> Tryparedoxin disulfide + H2O + ROH
   enzyme:  (EC 1.11.1)
   note: natural substrates
   ids: KEGG R08360
29. Trypanothione + ROOH <=> Trypanothione disulfide + H2O + ROH
   enzyme:  (EC 1.11.1)
   note: natural substrates
   ids: KEGG R08362
30. 2'-Deoxyribonucleoside diphosphate + Tryparedoxin disulfide + H2O <=> Ribonucleoside diphosphate + Tryparedoxin
   enzyme: ribonucleoside-diphosphate reductase (EC 1.17.4.1) [Homo sapiens RRM1, RRM2B, RRM2; Mus musculus Rrm1, Rrm2b, Rrm2; Saccharomyces cerevisiae S288C RNR1, RNR2, RNR3, RNR4; Escherichia coli K-12 nrdA, nrdB, nrdE, nrdF; Arabidopsis thaliana RNR2B, RNR1, RNR2A, TSO2; Bacillus subtilis subsp. subtilis str. 168 nrdEB, nrdE, nrdF, yosP]
   note: natural substrates, nucleotide
   ids: KEGG R08363
31. 2'-Deoxyribonucleoside diphosphate + Trypanothione disulfide + H2O <=> Ribonucleoside diphosphate + Trypanothione
   enzyme: ribonucleoside-diphosphate reductase (EC 1.17.4.1) [Homo sapiens RRM1, RRM2B, RRM2; Mus musculus Rrm1, Rrm2b, Rrm2; Saccharomyces cerevisiae S288C RNR1, RNR2, RNR3, RNR4; Escherichia coli K-12 nrdA, nrdB, nrdE, nrdF; Arabidopsis thaliana RNR2B, RNR1, RNR2A, TSO2; Bacillus subtilis subsp. subtilis str. 168 nrdEB, nrdE, nrdF, yosP]
   note: intermediate (Tryparedoxin [CPD:C16663], see R08361+R08363); natural substrates, nucleotide
   ids: KEGG R08364
32. CoA + glutathione disulfide = CoA-glutathione + glutathione
   enzyme: glutathione-CoA-glutathione transhydrogenase (EC 1.8.4.3)
   note: natural substrates
   ids: KEGG R01111; MetaCyc 1.8.4.3-RXN; BRENDA BR37024
33. 2 glutathione + dehydroascorbate = glutathione disulfide + ascorbate
   enzyme: adenylyl-sulfate reductase (glutathione) (EC 1.8.4.9) [Arabidopsis thaliana APR1, APR2, APR3]; glutathione dehydrogenase (ascorbate) (EC 1.8.5.1) [Homo sapiens CLIC1, GSTO1, GSTO2; Mus musculus Clic1, Gsto1, Gsto2; Saccharomyces cerevisiae S288C GTO1, ECM4; Arabidopsis thaliana DHAR1, DHAR2, DHAR3, DHAR4]
   note: natural substrates
   ids: KEGG R01108; MetaCyc 1.8.5.1-RXN; SABIO-RK 1372; BRENDA BR36971
34. 2 glutathione + NADP+ = glutathione disulfide + NADPH + H+
   enzyme: glutathione-disulfide reductase (EC 1.8.1.7) [Homo sapiens GSR; Mus musculus Gsr; Saccharomyces cerevisiae S288C GLR1; Escherichia coli K-12 gor; Arabidopsis thaliana At3g24170, EMB2360]; thioredoxin-disulfide reductase (EC 1.8.1.9) [Homo sapiens SELENOT, TXNRD1, TXNRD2, TXNRD3; Mus musculus Selenot, Txnrd1, Txnrd2, Txnrd3; Saccharomyces cerevisiae S288C TRR1, TRR2; Escherichia coli K-12 trxB; Arabidopsis thaliana NTR1, NTR2, NTRC; Bacillus subtilis subsp. subtilis str. 168 trxB]; thioredoxin glutathione reductase (EC 1.8.1.B1); protein-disulfide reductase (glutathione) (EC 1.8.4.2) [Homo sapiens DNAJC10, TXNDC12; Mus musculus Dnajc10, Txndc12]
   note: natural substrates
   ids: KEGG R00115; MetaCyc GLUTATHIONE-REDUCT-NADPH-RXN; SABIO-RK 695; BRENDA BR37011
35. 2 glutathione + O2 = glutathione disulfide + H2O2
   enzyme: thiol oxidase (EC 1.8.3.2) [Homo sapiens GFER, ERO1A, ERO1B, QSOX1, QSOX2; Mus musculus Gfer, Ero1a, Ero1b, Qsox1, Qsox2; Saccharomyces cerevisiae S288C ERO1, ERV1, ERV2; Arabidopsis thaliana AERO1, AERO2, ERV1, QSOX1, QSOX2]; glutathione oxidase (EC 1.8.3.3)
   note: natural substrates
   ids: KEGG R00120; MetaCyc GLUTATHIONE-OXIDASE-RXN; BRENDA BR37015
36. 2 glutathione + H2O2 = glutathione disulfide + 2 H2O
   enzyme: glutathione-dependent peroxiredoxin (EC 1.11.1.27) [Homo sapiens CP, PRDX6; Mus musculus Cp, Prdx6; Saccharomyces cerevisiae S288C PRX1]; glutathione peroxidase (EC 1.11.1.9) [Homo sapiens CP, GPX1, GPX2, GPX3, GPX4, GPX6; Mus musculus Cp, Gpx1, Gpx2, Gpx3, Gpx4, Gpx6; Saccharomyces cerevisiae S288C GRX1, GRX2, GPX1, URE2; Escherichia coli K-12 btuE; Arabidopsis thaliana GPX2, GPX3, GPX4, GPX5, GPX7, GPX8]
   note: natural substrates
   ids: KEGG R00274; MetaCyc GLUTATHIONE-PEROXIDASE-RXN; SABIO-RK 376; BRENDA BR37185
37. glutathione + glutathionylspermidine + ATP = N1,N8-bis(glutathionyl)spermidine + ADP + phosphate
   enzyme: trypanothione synthase (EC 6.3.1.9)
   note: natural substrates
   ids: KEGG R03822; MetaCyc 6.3.1.9-RXN; SABIO-RK 3578; BRENDA BR48737,BS427492
38. glutathione + H2O = L-cysteinylglycine + L-glutamate
   enzyme: gamma-glutamyltransferase (EC 2.3.2.2) [Homo sapiens GGT1, GGT3P, GGT5, GGT6, GGT7; Mus musculus Ggt1, Ggt5, Ggt6, Ggt7; Saccharomyces cerevisiae S288C ECM38; Escherichia coli K-12 ggt; Arabidopsis thaliana GGT1, GGT2, GGT3; Bacillus subtilis subsp. subtilis str. 168 ggt, ywrD]; glutathione gamma-glutamate hydrolase (EC 3.4.19.13) [Homo sapiens GGT1, GGT3P, GGT5, GGT6, GGT7; Mus musculus Ggt1, Ggt5, Ggt6, Ggt7; Saccharomyces cerevisiae S288C ECM38; Escherichia coli K-12 ggt; Arabidopsis thaliana GGT1, GGT2, GGT3; Bacillus subtilis subsp. subtilis str. 168 ggt, ywrD]; glutaryl-7-aminocephalosporanic-acid acylase (EC 3.5.1.93)
   note: natural substrates
   ids: KEGG R00494; MetaCyc RXN-12618; SABIO-RK 926; BRENDA BR49838
39. glutathione + spermidine + ATP = glutathionylspermidine + ADP + phosphate
   enzyme: glutathionylspermidine synthase (EC 6.3.1.8) [Escherichia coli K-12 gss]; trypanothione synthase (EC 6.3.1.9)
   note: natural substrates
   ids: KEGG R01917; MetaCyc GSPSYN-RXN; SABIO-RK 1971; BRENDA BR99
40. ATP + Glutathione + Spermine <=> ADP + Orthophosphate + Glutathionylspermine
   enzyme: trypanothione synthase (EC 6.3.1.9)
   note: natural substrates
   ids: KEGG R08352
41. ATP + Glutathione + Glutathionylspermine <=> ADP + Orthophosphate + Bis(glutathionyl)spermine
   enzyme: trypanothione synthase (EC 6.3.1.9)
   note: natural substrates
   ids: KEGG R08353
42. ATP + Glutathione + Glutathionylaminopropylcadaverine <=> ADP + Orthophosphate + Homotrypanothione
   enzyme: trypanothione synthase (EC 6.3.1.9)
   note: natural substrates
   ids: KEGG R08355
43. ATP + 5-oxo-L-proline + 2 H2O = ADP + phosphate + L-glutamate
   enzyme: 5-oxoprolinase (ATP-hydrolysing) (EC 3.5.2.9) [Homo sapiens OPLAH; Mus musculus Oplah; Saccharomyces cerevisiae S288C OXP1; Escherichia coli K-12 pxpA, pxpB, pxpC; Arabidopsis thaliana OXP1; Bacillus subtilis subsp. subtilis str. 168 pxpA, pxpB, pxpC]
   note: natural substrates
   ids: KEGG R00251; MetaCyc 5-OXOPROLINASE-ATP-HYDROLYSING-RXN; SABIO-RK 759,8623; BRENDA BR22721
44. ATP + L-glutamate + L-cysteine = ADP + phosphate + gamma-L-glutamyl-L-cysteine
   enzyme: glutamate-cysteine ligase (EC 6.3.2.2) [Homo sapiens GCLC; Mus musculus Gclc; Saccharomyces cerevisiae S288C GSH1; Escherichia coli K-12 ybdK, gshA; Arabidopsis thaliana GSH1]
   note: natural substrates
   ids: KEGG R00894; MetaCyc GLUTCYSLIG-RXN; SABIO-RK 1217; BRENDA BR112
45. ATP + gamma-L-glutamyl-L-cysteine + glycine = ADP + phosphate + glutathione
   enzyme: glutathione synthase (EC 6.3.2.3) [Homo sapiens GSS; Mus musculus Gss; Saccharomyces cerevisiae S288C GSH2; Escherichia coli K-12 gshB; Arabidopsis thaliana GSH2]
   note: natural substrates
   ids: KEGG R00497; MetaCyc GLUTATHIONE-SYN-RXN; SABIO-RK 927; BRENDA BR119
46. Trypanothione + Dehydroascorbate <=> Trypanothione disulfide + Ascorbate
   enzyme:  (EC SPONTANEOUS)
   note: spontaneous reaction; natural substrates
   ids: KEGG R08358
47. Trypanothione + Tryparedoxin disulfide <=> Trypanothione disulfide + Tryparedoxin
   enzyme:  (EC SPONTANEOUS)
   note: spontaneous; natural substrates
   ids: KEGG R08361
48. trypanothione + NADP+ = trypanothione disulfide + NADPH + H+
   enzyme: trypanothione-disulfide reductase (EC 1.8.1.12); peptide-methionine (R)-S-oxide reductase (EC 1.8.4.12) [Homo sapiens MSRB1, MSRB2, MSRB3; Mus musculus Msrb1, Msrb2, Msrb3; Saccharomyces cerevisiae S288C MXR2; Escherichia coli K-12 msrB; Arabidopsis thaliana MSRB1, MSRB2, MSRB3, MSRB4, MSRB5, MSRB6, MSRB7, MSRB8, MSRB9; Bacillus subtilis subsp. subtilis str. 168 msrB]
   note: natural substrates
   ids: KEGG R03821; MetaCyc 1.8.1.12-RXN; SABIO-RK 3577; BRENDA BR37012
49. trypanothione + H2O = glutathione + glutathionylspermidine
   enzyme:  (EC 3.5.1); Glutathionylspermidine amidase (EC 3.5.1.78) [Escherichia coli K-12 gss]
   note: natural substrates
   ids: KEGG R08350; BRENDA BS367840
50. glutathionylspermidine + H2O = glutathione + spermidine
   enzyme:  (EC 3.5.1); Glutathionylspermidine amidase (EC 3.5.1.78) [Escherichia coli K-12 gss]
   note: natural substrates
   ids: KEGG R01918; MetaCyc GSPAMID-RXN; SABIO-RK 1972; BRENDA BR3215
51. Bis(glutathionyl)spermine + NADP+ <=> Bis(glutathionyl)spermine disulfide + NADPH + H+
   enzyme: trypanothione-disulfide reductase (EC 1.8.1.12)
   note: natural substrates
   ids: KEGG R08356
52. Homotrypanothione + H2O <=> Glutathione + Glutathionylaminopropylcadaverine
   enzyme:  (EC 3.5.1)
   note: natural substrates
   ids: KEGG R08351
53. Homotrypanothione + NADP+ <=> Homotrypanothione disulfide + NADPH + H+
   enzyme: trypanothione-disulfide reductase (EC 1.8.1.12)
   note: natural substrates
   ids: KEGG R08357
Gene names in square brackets are Swiss-Prot proteins with that EC number.